Luminespib
KEGG drug group DG01842

Members:
  D10646  Luminespib (USAN/INN)
  D10647  Luminespib mesylate (USAN)
